LexA regulon
Bordetella petrii DSM 12804, RegPrecise 3

Biological process: SOS response
Effector: DNA damage
Regulator family: LexA
Regulator locus tag: Bpet2782
Regulog: LexA - Alcaligenaceae
Regulator type: Transcription factor
Regulation mode: repressor
Size: 11 genes in 6 operons
Method: comparative genomics reconstruction; positions are relative to the first gene's start codon

Regulated operons:
Operon uvrA-pabB-pabC
  Site: TACTGTTTATATATACAGAT at -180 (score 5.7)
  uvrA (Bpet0873): Excinuclease ABC subunit A
  pabB (Bpet0872): Para-aminobenzoate synthase, aminase component (EC 2.6.1.85)
  pabC (Bpet0871): Aminodeoxychorismate lyase (EC 4.1.3.38)
Operon recA-recX
  Site: TACTGGATTTTTATCCAGTA at -136 (score 6)
  recA (Bpet2056): Recombinase A
  recX (Bpet2057): Regulatory protein RecX
Operon uvrD
  Site: GTCTGGATGAATATACAGTA at -6 (score 5.6)
  uvrD (Bpet3400): ATP-dependent DNA helicase II
Operon imuA-imuB-dnaE2
  Site: TACTGTATATTTGTACAGTA at 60 (score 6.3)
  imuA (Bpet2611): Predicted RecA/RadA recombinase
  imuB (Bpet2612): DNA polymerase-like protein PA0670
  dnaE2 (Bpet2613): DNA polymerase III alpha subunit (EC 2.7.7.7)
Operon lexA
  Site: TGCTGTATATCCATACAGTC at -39 (score 5.5)
  lexA (Bpet2782): SOS-response repressor and protease LexA (EC 3.4.21.88)
Operon PF4055
  Site: TACTGGTTTTTTGTACAGTA at -25 (score 5.6)
  PF4055 (Bpet1911): DNA repair photolyase
